A human gene variant entry

[Variations]
* mutations; OmimVar: 616061

[Networks]
* Epigenetic regulation by Polycomb complexes (nt06523)

[Diseases]
* Premature ovarian failure (H00627)

The variant described above: MGA mutation
KEGG variant 23269v1, Homo sapiens
Type: Loss of function
Gene: MGA  MAX gene-associated protein isoform 1

[References]
* Tang S et al. MGA loss-of-function variants cause premature ovarian insufficiency. J Clin Invest 134:183758 (2024) doi:10.1172/JCI183758
